# NtrC regulon

Organism: Burkholderia pseudomallei K96243
Source: RegPrecise 3
Regulator type: Transcription factor
Regulation mode: activator (repressor)
Size: 7 genes in 2 operons
Method: comparative genomics reconstruction; positions are relative to the first gene's start codon

Regulated operons:
- narK-nasD-nasE-nasBA. Sites: CGCACGCACACAGTGCT at -294 (score 4); CGCACCAGATCAGTGCT at -273 (score 5.2). Genes: narK (BPSS1244): Nitrate/nitrite antiporter; nasD (BPSS1243): Nitrite reductase, large subunit (EC 1.7.1.4); nasE (BPSS1242): Nitrite reductase, small subunit (EC 1.7.1.4); nasBA (BPSS1241): Assimilatory nitrate reductase, large and small subunits protein fusion (EC:1.7.99.4).
- glnA-ntrB-ntrC. Sites: CGCACTAAAGCGGTGCA at -312 (score 4.7); AGCACCAAATTGGTGTT at -283 (score 5). Genes: glnA (BPSL2318): Glutamine synthetase type I (EC 6.3.1.2); ntrB (BPSL2317): Nitrogen regulation protein NR(II) (EC 2.7.3.-); ntrC (BPSL2316): Nitrogen regulation protein NR(I), Fis family.

Biological process: Nitrogen assimilation
Effector: Phosphorylated NtrB, signal histidine kinase
Regulator family: Fis
Regulator locus tag: BPSL2316
Regulog: NtrC - Burkholderia
